Candidate Homo sapiens genes, from OCR of the figure and alias matching: IL16, MROS, SIRT2, EIF2AK2, MYD88

Caption: Mechanisms involved in activation and regulation of NLRP3 canonical pathway. NLRP3 inflammasome activation requires two signals. The “priming” signal is triggered by PAMP/DAMP recognition by PPRs (e.g. TLRs) and certain cytokines (e.g. TNF-α, IL-1β) and activates NF-κB in the cell nucleus. This leads to NLRP3, pro-IL1-β and pro-IL-18 gene transcription. The second signal induces the assembly of NLRP3, ASC, and caspase-1 to form an active NLRP3 inflammasome and ultimately leads to the release of mature IL-1β and IL-18. Gasdermin D is cleaved and becomes inserted into the cell membrane, forming pores and inducing pyroptosis. The mechanisms proposed for the second NLRP3 activating signals are shown and include: a) changes in cytosolic levels of ions, such as K+, Cl- and Ca+2, b) lysosomal destabilization and the release of cathepsins, c) mitochondrial dysfunction-derived signals such as mtROS, mtDNA and d) metabolic changes. PtdIns4P on dTGN drive NLRP3 activation. Aerobic glycolysis pathways and the TCA cycle also activate NLRP3. Autophagy and mitophagy inhibit NLRP3 inflammasome activation. IFNs also inhibit NLRP3 activation through NO production. IL-1R, IL-1β receptor; TLR, Toll-like receptor; TNFR, tumor necrosis factor receptor; IFNAR, IFNα/β receptor; NEK7, NIMA- related kinase 7; NF- κB, nuclear factor- κB; P2X7, P2X purinoceptor 7; PtdIns4P, phosphatidylinositol-4-phosphate; PYD, pyrin domain; ROS, reactive oxygen species; HK1, hexokinase; mTORC1, rapamycin complex 1; SDH, succinate dehydrogenase; EIF2AK2, eukaryotic translation initiation factor 2-alpha kinase 2.
Paper: Targeting NLRP3 Inflammasome Activation in Severe Asthma. Efthymia Theofani, et al. J Clin Med. 2019 Oct;8(10):1615. PMC6833007, F1
Pathway figure: Mechanisms involved in activation and regulation of NLRP3 canonical pathway
